oxycarboxin
Homo sapiens, Comparative Toxicogenomics Database, MeSH C008742

Oxycarboxin affects the activity of protein:
- TP53 (PMID 35435491)
